teichoic acid glycerol-phosphate transferase
KEGG ortholog K21591
Symbol: tarF
EC: 2.7.8.45

Reactions catalysed:
  CDP-glycerol + 4-O-[(2R)-1-Glycerophospho]-N-acetyl-beta-D-mannosaminyl-(1->4)-N-acetyl-alpha-D-glucosaminyl-diphospho-ditrans,octacis-undecaprenol <=> CMP + 4-O-Di[(2R)-1-glycerophospho]-N-acetyl-beta-D-mannosaminyl-(1->4)-N-acetyl-alpha-D-glucosaminyl-diphospho-ditrans,octacis-undecaprenol (R11612)
  CDP-glycerol + 4-O-[(2R)-1-Glycerophospho]-N-acetyl-beta-D-mannosaminyl-(1->4)-N-acetyl-alpha-D-glucosaminyl-diphospho-ditrans,octacis-undecaprenol <=> CMP + G13172 (R12868)

Pathways:
  Teichoic acid biosynthesis (map00552)

Functional classification:
  Enzymes > 2. Transferases > 2.7  Transferring phosphorus-containing groups > 2.7.8  Transferases for other substituted phosphate groups > 2.7.8.45  teichoic acid glycerol-phosphate transferase

Cross-references:
  COG: COG1887

References:
  Brown S et al. A revised pathway proposed for Staphylococcus aureus wall teichoic acid biosynthesis based on in vitro reconstitution of the intracellular steps. Chem Biol 15:12-21 (2008) doi:10.1016/j.chembiol.2007.11.011
